biomass equation in Levilactobacillus brevis
Subsystem of Ankrah2021 - Genome scale metabolic model of Drosophila gut microbe Lactobacillus brevis (BioModels MODEL2002040005), a genome-scale metabolic model of Levilactobacillus brevis. It holds 1 reaction.

reaction | equation | compartment | EC | gene rule | PMID
LB_biomass | 0.1294 capsular polysaccharide linkage unit, LPL specific + 0.000617 DNA, LPL specific + 0.00013 lipoteichoic acid (n=25, LPL specific) + 1e-05 moldybdopterin guanine dinucleotide + 0.1462 peptidoglycan + 0.00243 L. plantarum-specific protein composition for biomass version 6.0 + 0.002784 RNA, LPL specific + 0.01378 ribitol teichoic acid (n=25) with glucose substitutions + 27.2 ATP + 1e-05 Biotin + 1.8e-05 Cardiolipin (LPL specific) + 0.0002 CoA + 27.2 H2O + 0.000164 1-lysyl-phosphatidyl glycerol (LPL specific) + 0.0002 NAD+ + 0.000625 Phospatidylglycerol (LPL specific) + 1e-06 Pyridoxal 5-phosphate + 1e-05 5,6,7,8-Tetrahydrofolate + 1e-05 Thiamine diphosphate + 0.0002 Undecaprenyl diphosphate -> 27.2 ADP + 27.2 H+ + 27.2 Phosphate | cytoplasm | - | - | -